Reaction: NADH + 15-oxoprostaglandin E2 + H(+) = prostaglandin E2 + NAD(+)
Mass and charge balanced.
Compounds:
- NADH (MNXM10; chebi:57945), C21H27N7O14P2, charge -2, SMILES NC(=O)C1=CN([C@@H]2O[C@H](COP(=O)([O-])OP(=O)([O-])OC[C@H]3O[C@@H](N4C=NC5=C4N=CN=C5N)[C@H](O)[C@@H]3O)[C@@H](O)[C@H]2O)C=CC1
- 15-oxoprostaglandin E2 (MNXM1619; chebi:57400), C20H29O5, charge -1, SMILES CCCCCC(=O)/C=C/[C@H]1[C@H](O)CC(=O)[C@@H]1C/C=C\CCCC(=O)[O-]
- H(+) (MNXM1; mnx:PROTON), H, charge 1, SMILES [H+]
- prostaglandin E2 (MNXM661; chebi:606564), C20H31O5, charge -1, SMILES CCCCC[C@H](O)/C=C/[C@H]1[C@H](O)CC(=O)[C@@H]1C/C=C\CCCC(=O)[O-]
- NAD(+) (MNXM8; chebi:57540), C21H26N7O14P2, charge -1, SMILES NC(=O)C1=CC=C[N+]([C@@H]2O[C@H](COP(=O)([O-])OP(=O)([O-])OC[C@H]3O[C@@H](N4C=NC5=C4N=CN=C5N)[C@H](O)[C@@H]3O)[C@@H](O)[C@H]2O)=C1

The same reaction in each source database:
- KEGG: Prostaglandin E2 + NAD+ <=> (5Z,13E)-11alpha-Hydroxy-9,15-dioxoprost-5,13-dienoate + NADH + H+
- MetaCyc: prostaglandin E2 + NAD+ => 15-dehydro-prostaglandin E2 + NADH + H+
- Rhea: prostaglandin E2 + NAD(+) = 15-oxoprostaglandin E2 + NADH + H(+)
- SABIO-RK: NAD+ + Prostaglandin E2 = NADH + H+ + (5Z,13E)-11alpha-Hydroxy-9,15-dioxoprost-13-enoate
- ModelSEED: NAD + Dinoprostone = NADH + H+ + (5Z,13E)-11alpha-Hydroxy-9,15-dioxoprost-13-enoate

Names: (5Z,13E)-(15S)-11alpha,15-dihydroxy-9-oxoprost-13-enoate:NAD+15-oxidoreductase; (5Z,13E)-(15S)-11alpha,15-Dihydroxy-9-oxoprost-13-enoate:NAD+15-oxidoreductase; (5Z,13E)-(15S)-11alpha,15-Dihydroxy-9-oxoprost-13-enoate:NAD+15-; (5Z,13E)-(15S)-11alpha,15-dihydroxy-9-oxoprost-13-enoate:NAD+ 15-oxidoreductase; (5Z,13E,15S)-11alpha,15-dihydroxy-9-oxoprost-5,13-dienoate:NAD+ 15-oxidoreductase; 11alpha,15-dihydroxy-9-oxoprost-13-enoate:NAD+ 15-oxidoreductase; 15-OH-PGDH; 15-hydroxyprostaglandin dehydrogenase; 15-hydroxyprostaglandin dehydrogenase (NAD+); 15-hydroxyprostanoic dehydrogenase; NAD+-dependent 15-hydroxyprostaglandin dehydrogenase (type I); NAD+-specific 15-hydroxyprostaglandin dehydrogenase; PGDH; R02580; prostaglandin dehydrogenase; 15-hydroxyprostaglandin dehydrogenase (NAD(+))
EC numbers: 1.1.1.141 (15-hydroxyprostaglandin dehydrogenase (NAD(+)))
Source identifiers: KEGG R02580, MetaCyc 1.1.1.141-RXN, Rhea 11876, SABIO-RK 2487, ModelSEED rxn01880
MetaNetX MNXR107592
